Aporhodopsins (cpd22384) in ModelSEED biochemistry

formula C6H14N2O2R2, charge 2; SMILES *[NH2+][C@@H](CCCC[NH3+])C(=O)O*

Synonyms: an apo-rhodopsin

MetaCyc Aporhodopsins

Formed in:
- H2O + Metarhodopsins-II <=> Retinal + Aporhodopsins (rxn22995)
Consumed in:
- Aporhodopsins + Retinal-IRBPs <=> H2O + IRBPs + Rhodopsins (rxn22989)
- 11-cis-3-hydroxyretinal-RBPs + Aporhodopsins <=> Retinoid-binding-proteins + Rhodopsins (rxn23618)